TRNA modification in Aliivibrio fischeri (strain MJ11) (Vibrio fischeri)

Class: tRNA modification

Member: tRNA-cytidine(32) 2-sulfurtransferase, gene ttcA (VFMJ11_1387), UniProt B5FE41, EC 2.8.1.-
  cytidine(32) in tRNA + S-sulfanyl-L-cysteinyl-[cysteine desulfurase] + AH2 + ATP => 2-thiocytidine(32) in tRNA + L-cysteinyl-[cysteine desulfurase] + A + AMP + diphosphate + H(+) [RHEA:57048]
  Cofactors: Mg(2+), [4Fe-4S] cluster
  Location: Cytoplasm
  Evidence for the pathway: by sequence model
